SK-7041
Rattus norvegicus, Comparative Toxicogenomics Database, MeSH C497103

SK-7041 results in increased expression of mRNA:
- Klf4 (PMID 19729022)

SK-7041 results in increased expression of protein:
- Klf4 (PMID 19729022)

SK-7041 affects the expression of mRNA:
- Nppa (PMID 19729022)

Interactions in context:
- KLF4 protein affects the reaction [SK-7041 affects the expression of NPPA mRNA] (PMID 19729022)
- SK-7041 inhibits the reaction [Phenylephrine inhibits the reaction [KLF4 protein binds to NPPA promoter]] (PMID 19729022)
- SK-7041 inhibits the reaction [Phenylephrine results in increased expression of MYH7 mRNA] (PMID 19729022)
- SK-7041 inhibits the reaction [Phenylephrine results in increased expression of NPPA mRNA] (PMID 19729022)
